EC 2.3.1.173: flavonol-3-O-triglucoside O-coumaroyltransferase

Reaction catalysed:
- a flavonol 3-O-beta-D-glucosyl-(1->2)-beta-D-glucosyl-(1->2)-beta-D-glucoside + 4-coumaroyl-CoA = a flavonol 3-O-[6-(4-coumaroyl)-beta-D-glucosyl-(1->2)-beta-D-glucosyl-(1->2)-beta-D-glucoside] + CoA
Comments:
- Acylates kaempferol 3-O-triglucoside on the terminal glucosyl unit, almost certainly at C-6.
Class: Transferases (EC 2.-.-.-) > Acyltransferases (EC 2.3.-.-) > Transferring groups other than amino-acyl groups (EC 2.3.1.-)
Rhea reactions: a flavonol 3-O-beta-D-glucosyl-(1->2)-beta-D-glucosyl-(1->2)-beta-D-glucoside + 4-coumaroyl-CoA = a flavonol 3-O-[6-(4-coumaroyl)-beta-D-glucosyl-(1->2)-beta-D-glucosyl-(1->2)-beta-D-glucoside] + CoA (RHEA:22160)
